Med4, mediator complex subunit 4 (Mus musculus)
===============================================

Lipid-related gene in the LIPID MAPS Proteome Database (LMP006108). Gene ID 67381. UniProt Q9CQA5.

Synonyms: 2410046H15Rik; DRIP36; HSPC126; TRAP36; Vdirp; Vdrip
Alternate names: mediator of RNA polymerase II transcription subunit 4; p36 TRAP/SMCC/PC2 subunit; vitamin D receptor interacting protein; mediator of RNA polymerase II transcription, subunit 4 homolog
Map Location: 14 D3 14
Function: Component of the Mediator complex, a coactivator involved in the regulated transcription of nearly all RNA polymerase II-dependent genes. Mediator functions as a bridge to convey information from gene-specific regulatory proteins to the basal RNA polymerase II transcription machinery. Mediator is recruited to promoters by direct interactions with regulatory proteins and serves as a scaffold for the assembly of a functional preinitiation complex with RNA polymerase II and the general transcription factors (By similarity). {ECO:0000250}.
Similarity: Belongs to the Mediator complex subunit 4 family. {ECO:0000305}.
Subcellular Location: Nucleus {ECO:0000250}.
Subunit: Component of the Mediator complex, which is composed of MED1, MED4, MED6, MED7, MED8, MED9, MED10, MED11, MED12, MED13, MED13L, MED14, MED15, MED16, MED17, MED18, MED19, MED20, MED21, MED22, MED23, MED24, MED25, MED26, MED27, MED29, MED30, MED31, CCNC, CDK8 and CDC2L6/CDK11. The MED12, MED13, CCNC and CDK8 subunits form a distinct module termed the CDK8 module. Mediator containing the CDK8 module is less active than Mediator lacking this module in supporting transcriptional activation. Individual preparations of the Mediator complex lacking one or more distinct subunits have been variously termed ARC, CRSP, DRIP, PC2, SMCC and TRAP (By similarity). {ECO:0000250}.
KEGG pathways: Thyroid hormone signaling pathway
Reactome pathways: PPARA activates gene expression; Transcriptional Regulation of Adipocyte Differentiation in 3T3-L1 Pre-adipocytes; Transcriptional regulation of white adipocyte differentiation
GO function: receptor activity (IEA); RNA polymerase II transcription cofactor activity (IEA)
GO process: androgen receptor signaling pathway (IEA); positive regulation of transcription, DNA-templated (IEA); transcription initiation from RNA polymerase II promoter (IEA)
GO component: mediator complex (IDA); nucleoplasm (TAS)
Domains: Mediator complex, subunit Med4